Glucose-Sparing Effect in the brain and in the liver by Ketone Bodies
Ketone Bodies after Cardiac Arrest: A Narrative Review and the Rationale for Use. Filippo Annoni, et al. Cells. 2024 May;13(9). PMC11083685, F2

Glucose-Sparing Effect in the brain and in the liver by Ketone Bodies. Ketone bodies (KBs) serve as an alternative energy source for the brain and the liver, thereby conserving glucose, which can be redirected to the pentose phosphate pathway allowing an increase in biosynthesis. In the liver, KBs inhibit hepatic gluconeogenesis, reducing glucose production and lipolysis, while maintaining stable insulin and glucagon levels
